Reaction class: C1c-C4a:C5a-*:C1c+O1a-C1c+O4a
KEGG reaction class RC00032 (atom-type changes at the reaction centre, the different atoms and the matched atoms)

## Substrate-product pairs
  D-Glyceraldehyde 3-phosphate / D-Xylulose 5-phosphate
  D-Glyceraldehyde 3-phosphate / 1-Deoxy-D-xylulose 5-phosphate

## Reactions
  D-Fructose 6-phosphate + D-Glyceraldehyde 3-phosphate <=> D-Erythrose 4-phosphate + D-Xylulose 5-phosphate (R01067)
  D-Xylulose 5-phosphate + Formaldehyde <=> D-Glyceraldehyde 3-phosphate + Glycerone (R01440)
  D-Xylulose 5-phosphate + Orthophosphate <=> Acetyl phosphate + D-Glyceraldehyde 3-phosphate + H2O (R01621)
  Sedoheptulose 7-phosphate + D-Glyceraldehyde 3-phosphate <=> D-Ribose 5-phosphate + D-Xylulose 5-phosphate (R01641)
  beta-D-Fructose 6-phosphate + D-Glyceraldehyde 3-phosphate <=> D-Erythrose 4-phosphate + D-Xylulose 5-phosphate (R01830)
  Pyruvate + D-Glyceraldehyde 3-phosphate <=> 1-Deoxy-D-xylulose 5-phosphate + CO2 (R05636)
  D-Xylulose 5-phosphate + Thiamin diphosphate <=> alpha,beta-Dihydroxyethyl-TPP + D-Glyceraldehyde 3-phosphate (R06861)

## Pathways
  Pentose phosphate pathway (rn00030)
  Methane metabolism (rn00680)
  Carbon fixation by Calvin cycle (rn00710)
  Thiamine metabolism (rn00730)
  Terpenoid backbone biosynthesis (rn00900)
  Metabolic pathways (rn01100)
  Biosynthesis of secondary metabolites (rn01110)
  Microbial metabolism in diverse environments (rn01120)
  Carbon metabolism (rn01200)

## Orthologs
  transketolase [EC:2.2.1.1] (K00615)
  xylulose-5-phosphate/fructose-6-phosphate phosphoketolase [EC:4.1.2.9 4.1.2.22] (K01621)
  1-deoxy-D-xylulose-5-phosphate synthase [EC:2.2.1.7] (K01662)
  dihydroxyacetone synthase [EC:2.2.1.3] (K17100)
